1,3-eicosanediol, 2-amino- (cpd23959) in ModelSEED biochemistry

formula C20H44NO2, charge 1, mass 329.0; SMILES CCCCCCCCCCCCCCCCC[C@@H](O)[C@@H]([NH3+])CO; InChIKey UFMHYBVQZSPWSS-VQTJNVASSA-O

Synonyms: (2S,3R)-1,3-dihydroxyicosan-2-aminium; C20 sphinganine; C20 sphinganinium; C20 sphinganinium cation; DHS (C20); d20:0; d20:0(1+); dihydrosphingosine (C20)

MetaCyc CPD-13611; ChEBI 64887

Formed in:
- H2O + C20 sphinganine 1-phosphate => Phosphate + 1,3-eicosanediol, 2-amino- (rxn50184)
Consumed in:
- NADP + 1,3-eicosanediol, 2-amino- <=> NADPH + H+ + 2-amino-1-hydroxyicosan-3-one (rxn23070, EC 1.1.1.102)
- O2 + 2 H+ + 1,3-eicosanediol, 2-amino- + 2 Fe(II)-[cytochrome b5] <=> H2O + (4R)-hydroxyeicosasphinganine + 2 Fe(III)-[cytochrome b5] (rxn50225)
- O2 + 2 H+ + 1,3-eicosanediol, 2-amino- + 2 FERROCYTOCHROME-B5 <=> H2O + 2 FERRICYTOCHROME-B5 + (4R)-hydroxyeicosasphinganine (rxn59742)